Drug: Artemisinin (INN)
KEGG drug D02481
Also called: Qing Hau Sau

Properties
- Formula: C15H22O5
- Exact mass: 282.1467
- Mol weight: 282.33
- Source: Artemisia annua, Artemisia caruifolia var. apiacea

Efficacy
- Antimalarial

Targets
- Plasmodium falciparum ATP2C

Classification
- Anatomical Therapeutic Chemical (ATC) classification > P ANTIPARASITIC PRODUCTS, INSECTICIDES AND REPELLENTS > P01 ANTIPROTOZOALS > P01B ANTIMALARIALS > P01BE Artemisinin and derivatives, plain > P01BE01 Artemisinin
- Antimicrobials > Antiparasitics > Antmalarials > Artemisinin and derivatives

Comment
- Artemisinin derivative
- Same as: C09538
- ATC code: P01BE01

Cross-references
- CAS: 63968-64-9
- PubChem: 17396660
- ChEBI: 182445 182769 223316
- LigandBox: D02481
- J-GLOBAL: J86.051D
